Relations of Homo sapiens RLIM in Comparative Toxicogenomics Database, through Pathway Commons
Gene-to-gene relations here were derived automatically, often by joining two papers through a shared chemical. They need not mean that one gene acts on the other.

RLIM has its expression controlled by NOG [PMID 27188386]; PPARA [PMID 19710929].
RLIM is affected by 17beta-estradiol [PMID 20106945, 22574217]; 4-(ethoxymethylene)-2-phenyloxazol-5-one [PMID 23999411]; FR900359 [PMID 37730182]; Resveratrol [PMID 23557933]; Vitamin E [PMID 19244175]; Zinc deficiency [PMID 18593933]; acrylamide [PMID 32763439]; aristolochic acid A [PMID 33212167]; benzo[a]pyrene [PMID 27901495]; benzo[a]pyrene diol epoxide I [PMID 20018196]; copper(II) oxide [PMID 22077320]; copper(II) sulfate [PMID 19549813]; crocidolite asbestos [PMID 18687144]; cyclosporin A [PMID 20106945, 25562108]; cylindrospermopsin [PMID 24921660]; dorsomorphin [PMID 27188386]; formaldehyde [PMID 20655997]; irinotecan [PMID 18927307]; leflunomide [PMID 28988120]; nickel atom [PMID 25583101]; pirinixic acid [PMID 19710929]; resorcinol [PMID 22623647]; trichostatin A [PMID 24935251, 28542535]; valproic acid [PMID 23179753, 26272509, 27188386].